Pathway: selenocysteinyl-tRNA(Sec) biosynthesis
Organism: Leptospira interrogans serogroup Icterohaemorrhagiae serovar copenhageni (strain Fiocruz L1-130)

Class: Aminoacyl-tRNA biosynthesis

Sub-pathway: L-seryl-tRNA(Sec) from L-serine and tRNA(Sec)
Step 1 of 1: Serine--tRNA ligase, gene serS (LIC_13480), UniProt Q72LS1, EC 6.1.1.11
  tRNA(Ser) + L-serine + ATP = L-seryl-tRNA(Ser) + AMP + diphosphate + H(+) [RHEA:12292]
  tRNA(Sec) + L-serine + ATP = L-seryl-tRNA(Sec) + AMP + diphosphate + H(+) [RHEA:42580]
  Location: Cytoplasm
  Evidence for the pathway: by sequence model
